biosynthesis of estrogens

Organism: Mus musculus
Source: MouseCyc (gene list; steps from MetaCyc)

Genes (12): Cyp11a1, Fdx1, Cyp17a1, Hsd3b1, Cyp19a1, Hsd17b2, Hsd17b1, Hsd17b7, Hsd17b11, Hsd17b12, Sult1e1, Hsd3b6

Identifier: PWY3DJ-2
